Left side:
- (9Z)-eicosenoyl-CoA [(9Z)-icos-9-enoyl-CoA(4−)]: CHEBI:232891; formula C41H68N7O17P3S, charge -4; SMILES CCCCCCCCCC/C=C\CCCCCCCC(=O)SCCNC(=O)CCNC(=O)[C@H](O)C(C)(C)COP(=O)([O-])OP(=O)([O-])OC[C@H]1O[C@@H](n2cnc3c(N)ncnc32)[C@H](O)[C@@H]1OP(=O)([O-])[O-]
- oxidized [electron-transfer flavoprotein]: GENERIC:10685; reactive part FAD (CHEBI:57692)
- H(+) [hydron]: CHEBI:15378; formula H, charge 1; SMILES [H+]
Right side:
- (2E,9Z)-eicosadienoyl-CoA [(2E,9Z)-icosadi-2,9-enoyl-CoA(4−)]: CHEBI:232892; formula C41H66N7O17P3S, charge -4; SMILES CCCCCCCCCC/C=C\CCCCC/C=C/C(=O)SCCNC(=O)CCNC(=O)[C@H](O)C(C)(C)COP(=O)([O-])OP(=O)([O-])OC[C@H]1O[C@@H](n2cnc3c(N)ncnc32)[C@H](O)[C@@H]1OP(=O)([O-])[O-]
- reduced [electron-transfer flavoprotein]: GENERIC:10686; reactive part FADH2 (CHEBI:58307)
Reaction SMILES (left to right): CCCCCCCCCC/C=C\CCCCCCCC(=O)SCCNC(=O)CCNC(=O)[C@H](O)C(C)(C)COP(=O)([O-])OP(=O)([O-])OC[C@H]1O[C@@H](N2C=NC3=C2N=CN=C3N)[C@H](O)[C@@H]1OP(=O)([O-])[O-].CC1=CC2=C(C=C1C)N(C[C@H](O)[C@H](O)[C@H](O)COP(=O)([O-])OP(=O)([O-])OC[C@H]1O[C@@H](N3C=NC4=C3N=CN=C4N)[C@H](O)[C@@H]1O)C1=NC(=O)[N-]C(=O)C1=N2.[H+]>>CCCCCCCCCC/C=C\CCCCC/C=C/C(=O)SCCNC(=O)CCNC(=O)[C@H](O)C(C)(C)COP(=O)([O-])OP(=O)([O-])OC[C@H]1O[C@@H](N2C=NC3=C2N=CN=C3N)[C@H](O)[C@@H]1OP(=O)([O-])[O-].CC1=CC2=C(C=C1C)N(C[C@H](O)[C@H](O)[C@H](O)COP(=O)([O-])OP(=O)([O-])OC[C@H]1O[C@@H](N3C=NC4=C3N=CN=C4N)[C@H](O)[C@@H]1O)C1=C(N2)C(=O)NC(=O)N1
Status: preliminary, chemically balanced.

Enzymes curated in Swiss-Prot (13 proteins, 6 organisms):
- Bos taurus (Bovine): ACADVL, Very long-chain specific acyl-CoA dehydrogenase, mitochondrial (P48818; physiological direction left-to-right; by similarity)
- Homo sapiens (Human): ACADL, Long-chain specific acyl-CoA dehydrogenase, mitochondrial (P28330; physiological direction left-to-right; curator inference; PMID:17564966); ACADVL, Very long-chain acyl-CoA dehydrogenase, mitochondrial (P49748; physiological direction left-to-right; curator inference; PMID:17564966); ACAD9, Complex I assembly factor ACAD9, mitochondrial (Q9H845; physiological direction left-to-right; curator inference; PMID:16020546, PMID:17564966)
- Macaca fascicularis (Crab-eating macaque) (Cynomolgus monkey): ACADL, Long-chain specific acyl-CoA dehydrogenase, mitochondrial (Q60HI0; physiological direction left-to-right; by similarity); ACADVL, Very long-chain specific acyl-CoA dehydrogenase, mitochondrial (Q8HXY7; physiological direction left-to-right; by similarity)
- Mus musculus (Mouse): Acadvl, Very long-chain specific acyl-CoA dehydrogenase, mitochondrial (P50544; physiological direction left-to-right; by similarity); Acadl, Long-chain specific acyl-CoA dehydrogenase, mitochondrial (P51174; physiological direction left-to-right; by similarity); Acad9, Complex I assembly factor ACAD9, mitochondrial (Q8JZN5; physiological direction left-to-right; by similarity)
- Rattus norvegicus (Rat): Acad9, Complex I assembly factor ACAD9, mitochondrial (B1WC61; physiological direction left-to-right; by similarity); Acadl, Long-chain specific acyl-CoA dehydrogenase, mitochondrial (P15650; physiological direction left-to-right; by similarity); Acadvl, Very long-chain specific acyl-CoA dehydrogenase, mitochondrial (P45953; physiological direction left-to-right; by similarity)
- Sus scrofa (Pig): ACADL, Long-chain specific acyl-CoA dehydrogenase, mitochondrial (P79274; physiological direction left-to-right; by similarity)

Literature: PMID:26474213

These participants make up RHEA:83335: (9Z)-eicosenoyl-CoA + oxidized [electron-transfer flavoprotein] + H(+) = (2E,9Z)-eicosadienoyl-CoA + reduced [electron-transfer flavoprotein]
Gene Ontology function: GO:0004466 long-chain fatty acyl-CoA dehydrogenase activity
Comment: Inferred from experimental evidence in parent RHEA:17721.
Specific form of: a long-chain 2,3-saturated fatty acyl-CoA + oxidized [electron-transfer flavoprotein] + H(+) = a long-chain (2E)-enoyl-CoA + reduced [electron-transfer flavoprotein] (RHEA:17721)
